TAS2R60
Organism: Homo sapiens
Protein name: Taste receptor type 2 member 60

Ligands in cell-cell communication lists:
(-)-alpha-Narcotine: listed by MetaLinksDB; metabolite binding; score 900
(±)-alpha-Narcotine: listed by MetaLinksDB; metabolite binding; score 900
2-Ethylpyrazine: listed by MetaLinksDB; metabolite binding; score 900
AGT (Angiotensinogen): listed by NicheNet v1; predicted
APLN (Apelin): listed by NicheNet v1; predicted
Amygdalin: listed by MetaLinksDB; metabolite binding; score 900
Arbutin: listed by MetaLinksDB; metabolite binding; score 900
C5 (Complement C5): listed by NicheNet v1; predicted
CCL19 (C-C motif chemokine 19): listed by NicheNet v1; predicted
CCL20 (C-C motif chemokine 20): listed by NicheNet v1; predicted
CCL21 (C-C motif chemokine 21): listed by NicheNet v1; predicted
CCL25 (C-C motif chemokine 25): listed by NicheNet v1; predicted
CCL27 (C-C motif chemokine 27): listed by NicheNet v1; predicted
CCL28 (C-C motif chemokine 28): listed by NicheNet v1; predicted
CCL5 (C-C motif chemokine 5): listed by NicheNet v1; predicted
CORT (Cortistatin): listed by NicheNet v1; predicted
CXCL10 (C-X-C motif chemokine 10): listed by NicheNet v1; predicted
CXCL11 (C-X-C motif chemokine 11): listed by NicheNet v1; predicted
CXCL12 (Stromal cell-derived factor 1): listed by NicheNet v1; predicted
CXCL13 (C-X-C motif chemokine 13): listed by NicheNet v1; predicted
CXCL16 (C-X-C motif chemokine 16): listed by NicheNet v1; predicted
CXCL2 (C-X-C motif chemokine 2): listed by NicheNet v1; predicted
CXCL3 (C-X-C motif chemokine 3): listed by NicheNet v1; predicted
CXCL5 (C-X-C motif chemokine 5): listed by NicheNet v1; predicted
CXCL6 (C-X-C motif chemokine 6): listed by NicheNet v1; predicted
CXCL9 (C-X-C motif chemokine 9): listed by NicheNet v1; predicted
Coumarin: listed by MetaLinksDB; metabolite binding; score 900
GAL (Galanin peptides): listed by NicheNet v1; predicted
INSL5 (Insulin-like peptide INSL5): listed by NicheNet v1; predicted
Isohumulone A: listed by MetaLinksDB; metabolite binding; score 900
NPY (Pro-neuropeptide Y): listed by NicheNet v1; predicted
PDYN (Proenkephalin-B): listed by NicheNet v1; predicted
PENK (Proenkephalin-A): listed by NicheNet v1; predicted
PF4 (Platelet factor 4): listed by NicheNet v1; predicted
PMCH (Pro-MCH): listed by NicheNet v1; predicted
PNOC (Prepronociceptin): listed by NicheNet v1; predicted
POMC (Pro-opiomelanocortin): listed by NicheNet v1; predicted
PPBP (Platelet basic protein): listed by NicheNet v1; predicted
PPY (Pancreatic polypeptide prohormone): listed by NicheNet v1; predicted
PYY (Peptide YY): listed by NicheNet v1; predicted
Quassin: listed by MetaLinksDB; metabolite binding; score 900
RLN3 (Relaxin-3): listed by NicheNet v1; predicted
SAA1 (Serum amyloid A-1 protein): listed by NicheNet v1; predicted
SST (Somatostatin): listed by NicheNet v1; predicted